EC 7.6.2.16: ABC-type putrescine transporter

Reaction catalysed:
- putrescine(out) + ATP + H2O = putrescine(in) + ADP + phosphate + H(+)
Other names: putrescine ABC transporter; putrescine transporting ATPase
Comments:
- ATP-binding cassette (ABC) type transporter, characterized by the presence of two similar ATP-binding domains/proteins and two integral membrane domains/proteins.
- The enzyme from the bacterium Escherichia coli interacts with an extracytoplasmic substrate binding protein and mediates the high affinity uptake of putrescine.
- Differs in specificity from EC 7.6.2.11, ABC-type polyamine transporter.
Class: Translocases (EC 7.-.-.-) > Catalysing the translocation of other compounds (EC 7.6.-.-) > Linked to the hydrolysis of a nucleoside triphosphate (EC 7.6.2.-)
Rhea reactions: putrescine(out) + ATP + H2O = putrescine(in) + ADP + phosphate + H(+) (RHEA:29995)

Swiss-Prot proteins (4 in 4 organisms):
- Escherichia coli (strain K12): potG (P31134)
- Homo sapiens (Human): ATP13A3 (Q9H7F0)
- Macaca fascicularis (Crab-eating macaque) (Cynomolgus monkey): ATP13A3 (Q95JN5)
- Mus musculus (Mouse): Atp13a3 (Q5XF89)
